C1qc
Organism: Mus musculus
Protein name: Complement C1q subcomponent subunit C

Receptors in cell-cell communication lists:
1. Adcy5 (Adenylate cyclase type 5): listed by ConnectomeDB2025; inferred from the human pair; PMID 32894219
2. Adgrb1 (Adhesion G protein-coupled receptor B1): listed by ConnectomeDB2025; inferred from the human pair; PMID 32894219
3. Cd44 (CD44 antigen): listed by ConnectomeDB2025; inferred from the human pair; PMID 32894219
4. Gpr62 (G protein-coupled receptor 62): listed by ConnectomeDB2025; inferred from the human pair; PMID 32894219
5. Lair1 (Leukocyte-associated immunoglobulin-like receptor 1): listed by ConnectomeDB2025; inferred from the human pair; PMID 28325905
6. Met (Hepatocyte growth factor receptor): listed by ConnectomeDB2025; inferred from the human pair; PMID 32894219